Organism: Homo sapiens
Source: CollecTRI2
Regulator class: transcription cofactor
Content: signed links from curated resources and from text mining of abstracts (ExTRI2); counts in brackets are statements of an increase or a decrease

Activated targets (5):
- AKT1 (AKT serine/threonine kinase 1): ExTRI2; PMID 29296214
- CCND1 (cyclin D1): ExTRI2 (2 up, 0 down); PMID 29296214
- MMP9 (matrix metallopeptidase 9): ExTRI2 (2 up, 0 down); PMID 29296214
- PTK2B (protein tyrosine kinase 2 beta): ExTRI2; PMID 29296214
- RORA (RAR related orphan receptor A): ExTRI2; PMID 24119295

Repressed targets (4):
- ABCA1 (ATP binding cassette subfamily A member 1): ExTRI2 (0 up, 2 down); PMID 25755249
- DCTN6 (dynactin subunit 6): ExTRI2 (0 up, 2 down); PMID 29296214
- IL6 (interleukin 6): ExTRI2; PMID 24411937, 28694762
- TBX18 (T-box transcription factor 18): ExTRI2; PMID 30071041

Regulator: NCOA5 (nuclear receptor coactivator 5)
